peniprequinolone (cpd46724) in ModelSEED biochemistry

formula C22H25NO5, charge 0, mass 383.443; SMILES COc1ccc([C@@]2(O)c3c(ccc(CC=C(C)C)c3O)NC(=O)[C@@H]2OC)cc1; InChIKey ZRZQXSGEIJXJEO-RBBKRZOGSA-N

Synonyms: (3R,4R)-4,5-dihydroxy-3-methoxy-4-(4-methoxyphenyl)-6-(3-methylbut-2-en-1-yl)-1,3-dihydroquinolin-2-one; 6-prenylquinolinone B

MetaCyc CPD-25946

Formed in:
- DMAPP + quinolinone B => PPi + peniprequinolone (rxn59514)
Consumed in:
- Acceptor + peniprequinolone <=> Donor-H2 + yaequinolone E (rxn57837)